Phenylalanine, tyrosine and tryptophan biosynthesis in Saccharomyces cerevisiae S288C
Subsystem of Smallbone2013 - Yeast metabolic model with modular rate law, merged with Pritchard 2002 (BioModels BIOMD0000000473), a genome-scale metabolic model of Saccharomyces cerevisiae S288C. It holds 16 reactions.
The model assigns no subsystems; reactions are grouped by the KEGG pathway of their KEGG reaction, so a group may be only a fragment of its pathway.

reaction | equation | compartment | EC | gene rule | PMID
2-deoxy-D-arabino-heptulosonate 7-phosphate synthetase | D-erythrose 4-phosphate + phosphoenolpyruvate ⇌ 7-phospho-2-dehydro-3-deoxy-D-arabino-heptonic acid + phosphate | cell | - | - | -
3-dehydroquinate synthase | 7-phospho-2-dehydro-3-deoxy-D-arabino-heptonic acid ⇌ 3-dehydroquinate + phosphate | cell | - | - | -
3-dehydroquinate dehydratase | 3-dehydroquinate ⇌ 3-dehydroshikimate | cell | - | - | -
shikimate dehydrogenase | 3-dehydroshikimate + NADPH ⇌ NADP(+) + shikimate | cell | - | - | -
prephenate dehydrogenase (NADP) | NADP(+) + prephenate ⇌ 3-(4-hydroxyphenyl)pyruvate + CO2 + NADPH | cell | - | - | -
tyrosine transaminase | 3-(4-hydroxyphenyl)pyruvate + L-glutamate ⇌ 2-oxoglutarate + L-tyrosine | cell | - | - | -
phenylalanine transaminase | keto-phenylpyruvate + L-glutamate ⇌ 2-oxoglutarate + L-phenylalanine | cell | - | - | -
shikimate kinase | ATP + shikimate ⇌ 3-phosphoshikimic acid + ADP | cell | - | - | -
3-phosphoshikimate 1-carboxyvinyltransferase | 3-phosphoshikimic acid + phosphoenolpyruvate ⇌ 5-O-(1-carboxyvinyl)-3-phosphoshikimic acid + phosphate | cell | - | - | -
chorismate synthase | 5-O-(1-carboxyvinyl)-3-phosphoshikimic acid ⇌ chorismate + phosphate | cell | - | - | -
anthranilate synthase | chorismate + L-glutamine ⇌ anthranilate + L-glutamate + pyruvate | cell | - | - | -
anthranilate phosphoribosyltransferase | anthranilate + PRPP ⇌ diphosphate + N-(5-phospho-beta-D-ribosyl)anthranilate | cell | - | - | -
phosphoribosylanthranilate isomerase | N-(5-phospho-beta-D-ribosyl)anthranilate ⇌ 1-(2-carboxyphenylamino)-1-deoxy-D-ribulose 5-phosphate | cell | - | - | -
indole-3-glycerol-phosphate synthase | 1-(2-carboxyphenylamino)-1-deoxy-D-ribulose 5-phosphate ⇌ 1-C-(indol-3-yl)glycerol 3-phosphate + CO2 | cell | - | - | -
chorismate mutase | chorismate ⇌ prephenate | cell | - | - | -
prephenate dehydratase | prephenate ⇌ CO2 + keto-phenylpyruvate | cell | - | - | -